A biosynthetic gene cluster
Organism: Byssochlamys spectabilis (NCBI taxon 264951)
Biosynthetic class: PKS
Locus: NW_021167153.1, positions 394575-427864. Evidence linking the locus to the compound: Heterologous expression
Annotation: completeness complete, quality questionable.

Genes, in cluster order
- vdtB (C8Q69DRAFT_480050, XP_028481812.1): multi-copper oxidase/laccase. role: tailoring (shown by other in vivo study)
- vdtC (C8Q69DRAFT_488617, XP_028481813.1): O-methyltransferase. role: tailoring (shown by other in vivo study)
- vdtD (C8Q69DRAFT_510289, XP_028481814.1): Alpha/Beta hydrolase-like dirigent protein
- vdtE (C8Q69DRAFT_480056, XP_028481815.1): Baeyer-Villiger monoxygenase(BVMO). role: tailoring (shown by other in vivo study); domains Pyr_redox_2
- vdtF (C8Q69DRAFT_480057, XP_028481816.1): short chain dehydrogenase/reductase. role: tailoring (shown by other in vivo study); domain order PKS_KR
- vdtG (C8Q69DRAFT_488624, XP_028481817.1): MFS transporter. predicted role: transport
- vdtR (C8Q69DRAFT_105452, XP_028481818.1): transcription factor
- orf1 (C8Q69DRAFT_515060, XP_028481819.1): highly-reducing poluketide synthase. predicted role: biosynthetic; domain order PKS_KS(Iterative-KS) - PKS_AT - PKS_DH - cMT - PKS_ER - PKS_KR - PKS_PP
- vdtA (C8Q69DRAFT_480069, XP_028481820.1): non-reducing polyketide synthase. role: precursor biosynthesis (shown by other in vivo study); domain order SAT - PKS_KS(Iterative-KS) - PKS_AT - PT - ACP - ACP - PP-binding - Thioesterase

References: PMID 31045362, PMID 31304040

This cluster makes viriditoxin (MIBiG BGC0001866).

Compounds
- viriditoxin: C34H30O14, 662.1636 Da; SMILES COC1=C(C2=C(C(=C1)O)C(=C3C(=C2)C[C@H](OC3=O)CC(=O)OC)O)C4=C(C=C(C5=C4C=C6C[C@H](OC(=O)C6=C5O)CC(=O)OC)O)OC; bioactivity: antibacterial, cytotoxic; structure evidence: NMR; database ids pubchem:53343291